L-3-Amino-isobutyrate (cpd02096) in ModelSEED biochemistry

formula C4H9NO2, charge 0, mass 103.0; SMILES C[C@@H](C[NH3+])C(=O)[O-]; InChIKey QCHPKSFMDHPSNR-VKHMYHEASA-N

Synonyms: (2S)-3-azaniumyl-2-methylpropanoate; (S)-3-Amino-2-methylpropanoate; (S)-3-Amino-isobutanoate; (S)-3-Amino-isobutyrate; (S)-3-amino-2-methylpropanoate; (S)-3-amino-isobutyric acid; L-3-Amino-isobutanoate; L-3-amino-isobutanoate

KEGG C03284; MetaCyc CPD-466; ChEBI 58655; BiGG 3aib

Formed in:
- L-Alanine + 3-Oxo-2-methylpropanoate <=> Pyruvate + L-3-Amino-isobutyrate (rxn02925, EC 2.6.1.18)
- H2O + 2 H+ + 3-Ureidoisobutyrate => CO2 + NH3 + L-3-Amino-isobutyrate (rxn15490, EC 3.5.1.6)
- L-Alanine + (S)-Methylmalonate semialdehyde <=> Pyruvate + L-3-Amino-isobutyrate (rxn39449)
Consumed in:
- 2-Oxoglutarate + L-3-Amino-isobutyrate <=> L-Glutamate + 3-Oxo-2-methylpropanoate (rxn02926, EC 2.6.1.22)
- 2-Oxoglutarate + L-3-Amino-isobutyrate <=> L-Glutamate + (S)-Methylmalonate semialdehyde (rxn39450, EC 2.6.1.22)